MNXR204203: reaction in the MetaNetX namespace

Reaction: D-glucuronate (MNXM1105765) + H(+) (MNXM1) + cyclosporin A metabolite M18 (MNXM744611) = AM1c-glucuronide (cyclosporine) (MNXM744612) + H2O (WATER)
Mass and charge balanced.
Compounds:
- D-glucuronate (MNXM1105765; chebi:58720), C6H9O7, charge -1, SMILES O=C([O-])[C@H]1OC(O)[C@H](O)[C@@H](O)[C@@H]1O
- H(+) (MNXM1; mnx:PROTON), H, charge 1, SMILES [H+]
- cyclosporin A metabolite M18 (MNXM744611; chebi:140175), C62H111N11O13, charge 0, SMILES CC[C@@H]1NC(=O)[C@H]([C@@H]2OC(CCO)C[C@H]2C)N(C)C(=O)[C@H](C(C)C)N(C)C(=O)[C@H](CC(C)C)N(C)C(=O)[C@H](CC(C)C)N(C)C(=O)[C@@H](C)NC(=O)[C@H](C)NC(=O)[C@H](CC(C)C)N(C)C(=O)[C@H](C(C)C)NC(=O)[C@H](CC(C)C)N(C)C(=O)CN(C)C1=O
- AM1c-glucuronide (cyclosporine) (MNXM744612; biggM:am1cglc), C68H119N11O19, charge 0, SMILES CCC1NC(=O)C(C2OC(CCOC3OC(C(=O)O)C(O)C(O)C3O)CC2C)N(C)C(=O)C(C(C)C)N(C)C(=O)C(CC(C)C)N(C)C(=O)C(CC(C)C)N(C)C(=O)C(C)NC(=O)C(C)NC(=O)C(CC(C)C)N(C)C(=O)C(C(C)C)NC(=O)C(CC(C)C)N(C)C(=O)CN(C)C1=O
- H2O (WATER; mnx:WATER), H2O, charge 0, SMILES [H]O[H]

The same reaction in each source database:
- VMH AM1CGLC_GLCAASE: Water + AM1c-glucuronide (cyclosporine) => D-glucuronate + AM1c (cyclosporine)
- VMH AM1CGLC_GLCAASEe: Water + AM1c-glucuronide (cyclosporine) => D-glucuronate + AM1c (cyclosporine)
- VMH AM1CGLC_GLCAASEepp: Water + AM1c-glucuronide (cyclosporine) => D-glucuronate + AM1c (cyclosporine)
